bisphenol AF
Sus scrofa, Comparative Toxicogenomics Database, MeSH C583074

Interactions in context:
- bisphenol AF inhibits the reaction [[FSHB protein co-treated with Androstenedione] results in increased chemical synthesis of and results in increased secretion of Estradiol] (PMID 34019995)
- bisphenol AF inhibits the reaction [FSHB protein results in increased chemical synthesis of and results in increased secretion of Progesterone] (PMID 34019995)

Effects on cell and tissue processes:
- bisphenol AF results in increased negative regulation of cell population proliferation, in Granulosa Cells (PMID 34019995)
- bisphenol AF results in increased negative regulation of progesterone biosynthetic process, in Granulosa Cells (PMID 34019995)
- bisphenol AF results in increased negative regulation of progesterone secretion, in Granulosa Cells (PMID 34019995)
- bisphenol AF inhibits the reaction [Androstenedione results in increased positive regulation of estradiol secretion], in Granulosa Cells (PMID 34019995)
- bisphenol AF inhibits the reaction [Androstenedione results in increased positive regulation of estrogen biosynthetic process], in Granulosa Cells (PMID 34019995)
